Pathway figure: Signaling pathways of the MOP receptors
Paper: Fentanyl and its derivatives: Pain-killers or man-killers?. Jiri Patocka, et al. Heliyon. 2024 Apr 30;10(8). PMC11031787, F2
Text mining of the figure suggests these Homo sapiens genes: CAMP

Caption: Signaling pathways of the MOP receptors. G protein signaling pathway (left side) is represented by fractionation of heterotrimer Gαβγ into Gα subunit and Gβγ heterodimer. The Gα subunit inhibits adenylyl cyclase which in turn inhibits production of cAMP and PKA. This results in inhibition of ion channels in the cellular membrane. Heterodimer Gβγ blocks calcium channels and opens potassium channels. These events result in reduction of excitability and nociception and result in analgesic effects. β-Arrestin signaling pathway (right side) is represented by GRK-mediated phosphorylation on C-terminus of the receptor, which results in recruitment of β-arrestin to the receptor. This results in desensitization and occasionally endocytosis of the receptor, commonly termed as receptor internalization. Both of these events decrease the responses to opioids, inducing tolerance and insufficient analgesia. MOP receptor on the endosome can be dephosphorylated and degraded by lysosomes or resensitized through trafficking back to the cellular membrane. Abbreviations: α, Gα subunit; β, Gβ subunit; γ, Gγ subunit; ADP, adenosine diphosphate; ATP, adenosine triphosphate; cAMP, cyclic adenosine monophosphate; GRK, G protein-coupled receptor kinase; PKA, protein kinase A; TRPV1, transient receptor potential cation channel subfamily V member 1; VGSCs, voltage-gated sodium channels [[34], [35], [36]]. Created with BioRender.com
